An enzyme

This enzyme is Transferred to 4.2.1.104.
EC 3.5.5.3
Class: Hydrolases > Acting on carbon-nitrogen bonds, other than peptide bonds > In nitriles

[Comment]
* Transferred entry: cyanate hydrolase. Now EC 4.2.1.104, cyanate hydratase

[History]
* EC 3.5.5.3 created 1972, deleted 1990
